Guyton1972_StressRelaxation (BioModels MODEL0910896131)

Publication: PMID 4334846

This a model from the article:
Circulation: overall regulation.
Guyton AC, Coleman TG, Granger HJ. Annu Rev Physiol 1972;34:13-46 4334846 ,
Abstract:
No abstract available
This model was taken from the CellML repository and automatically converted to SBML.
The original model was: Guyton AC, Coleman TG, Granger HJ. (2008) - version02
The original CellML model was created by:
Terkildsen, Jonna,
The University of Auckland
Auckland Bioengineering Institute


Rules and equations
- d(VV7)/dt = ((VVE - 0.74) * SR - VV7) / (SRK * tu)
- d(VV6)/dt = ((VVE - 0.74) * SR2 - VV6) / (SRK2 * tu)

Parameters
VVE = 0.743224; VV7 = 0.00366525; VV6 = 0.0101913; SR = 1; SR2 = 1; SRK = 5; SRK2 = 10000; tu (time_unit) = 1 time